2,3-butylene glycol
Rattus norvegicus, Comparative Toxicogenomics Database, MeSH C026978

Effects on cell and tissue processes:
- [Vitamin E affects regulation of metabolic process] which results in decreased abundance of 2,3-butylene glycol, in Serum (PMID 28923436)
